Canonical Hedgehog (HH) signaling pathway
The Role of Smoothened in Cancer. Kuo-Shyang Jeng, et al. Int J Mol Sci. 2020 Sep;21(18):6863. PMC7555769, F1

Canonical Hedgehog (HH) signaling pathway. (a) OFF state: PTCH inhibits Smoothened (SMO) activity, and transcription factor GLI and SUFU are proteolytic by proteasome. The GLI repressor form (GLIR) binds to target genes and there is no target gene expression. (b) ON state: HH ligands binds to PTCH to weaken the inhibition of SMO. SMO can then activate transcription factor GLI. The SUFU is removed from the binding to GLI. Therefore, GLI activator form (GLIA) to regulate target gene expression related to Bcl2 gene for cell survival, c-Myc gene for cell proliferation, MMPs genes for migration/invasion, FoxF1 gene for angiogenesis and PROM1 for cancer stem cells.

Automatic matches of the figure's words to Homo sapiens gene names (unchecked): SMO, SUFU, BCL2, FOXF1, PROM1
